Organism: Acidithiobacillus ferrooxidans (strain ATCC 53993 / BNL-5-31) (Leptospirillum ferrooxidans (ATCC 53993))

Sub-pathway: malonyl-CoA from acetyl-CoA
Step 1 of 1: Acetyl-coenzyme A carboxylase carboxyl transferase subunit alpha, gene accA (Lferr_1178), UniProt B5EQR6, EC 2.1.3.15
  N(6)-carboxybiotinyl-L-lysyl-[protein] + acetyl-CoA = N(6)-biotinyl-L-lysyl-[protein] + malonyl-CoA [RHEA:54728]
  Location: Cytoplasm
  Function: Component of the acetyl coenzyme A carboxylase (ACC) complex. First, biotin carboxylase catalyzes the carboxylation of biotin on its carrier protein (BCCP) and then the CO(2) group is transferred by the carboxyltransferase to acetyl-CoA to form malonyl-CoA.
  Evidence for the pathway: by sequence model

Pathway: malonyl-CoA biosynthesis (lipid metabolism) in Acidithiobacillus ferrooxidans (strain ATCC 53993 / BNL-5-31) (Leptospirillum ferrooxidans (ATCC 53993)).
